# Emx2 (empty spiracles homeobox 2)

Organism: Mus musculus
Source: TRRUST v2
Content: regulatory links found by sentence-based text mining and checked by hand

Activated targets (1):
- Alx1 (ALX homeobox 1): PMID 20627960

Repressed targets (1):
- Pax6 (paired box 6): PMID 15294144
